Organism: Homo sapiens (Human)

Member: Cullin-3, gene CUL3, UniProt Q13618
  Location: Nucleus. Golgi apparatus. Cell projection, cilium, flagellum. Cytoplasm, cytoskeleton, spindle. Cytoplasm. Cytoplasm, cytoskeleton, microtubule organizing center, centrosome. Cytoplasm, cytoskeleton, spindle pole
  Function: Core component of multiple cullin-RING-based BCR (BTB-CUL3-RBX1) E3 ubiquitin-protein ligase complexes which mediate the ubiquitination and subsequent proteasomal degradation of target proteins (PubMed:29695787, PubMed:40928944). BCR complexes and ARIH1 collaborate in tandem to mediate ubiquitination of target proteins (PubMed:27565346). As a scaffold protein may contribute to catalysis through positioning of the substrate and the ubiquitin-conjugating enzyme. The E3 ubiquitin-protein ligase activity of the complex is dependent on the neddylation of the cullin subunit and is inhibited by the association of the deneddylated cullin subunit with TIP120A/CAND1. The functional specificity of the BCR complex depends on the BTB domain-containing protein as the substrate recognition component. BCR(KLHL42) is involved in ubiquitination of KATNA1. BCR(SPOP) is involved in ubiquitination of BMI1/PCGF4, BRMS1, MACROH2A1 and DAXX, GLI2 and GLI3. Can also form a cullin-RING-based BCR (BTB-CUL3-RBX1) E3 ubiquitin-protein ligase complex containing homodimeric SPOPL or the heterodimer formed by SPOP and SPOPL; these complexes have lower ubiquitin ligase activity. BCR(KLHL9-KLHL13) controls the dynamic behavior of AURKB on mitotic chromosomes and thereby coordinates faithful mitotic progression and completion of cytokinesis. BCR(KLHL12) is involved in ER-Golgi transport by regulating the size of COPII coats, thereby playing a key role in collagen export, which is required for embryonic stem (ES) cells division: BCR(KLHL12) acts by mediating monoubiquitination of SEC31 (SEC31A or SEC31B) (PubMed:22358839, PubMed:27716508). BCR(KLHL3) acts as a regulator of ion transport in the distal nephron; by mediating ubiquitination of WNK4 (PubMed:23387299, PubMed:23453970, PubMed:23576762). The BCR(KLHL20) E3 ubiquitin ligase complex is involved in interferon response and anterograde Golgi to endosome transport: it mediates both ubiquitination leading to degradation and 'Lys-33'-linked ubiquitination (PubMed:20389280, PubMed:21670212, PubMed:21840486, PubMed:24768539). The BCR(KLHL21) E3 ubiquitin ligase complex regulates localization of the chromosomal passenger complex (CPC) from chromosomes to the spindle midzone in anaphase and mediates the ubiquitination of AURKB (PubMed:19995937). The BCR(KLHL22) ubiquitin ligase complex mediates monoubiquitination of PLK1, leading to PLK1 dissociation from phosphoreceptor proteins and subsequent removal from kinetochores, allowing silencing of the spindle assembly checkpoint (SAC) and chromosome segregation (PubMed:23455478). The BCR(KLHL22) ubiquitin ligase complex is also responsible for the amino acid-stimulated 'Lys-48' polyubiquitination and proteasomal degradation of DEPDC5. Through the degradation of DEPDC5, releases the GATOR1 complex-mediated inhibition of the TORC1 pathway (PubMed:29769719). The BCR(KLHL25) ubiquitin ligase complex is involved in translational homeostasis by mediating ubiquitination and subsequent degradation of hypophosphorylated EIF4EBP1 (4E-BP1) (PubMed:22578813). The BCR(KLHL25) ubiquitin ligase complex is also involved in lipid synthesis by mediating ubiquitination and degradation of ACLY (PubMed:27664236). The BCR(KBTBD8) complex acts by mediating monoubiquitination of NOLC1 and TCOF1, leading to remodel the translational program of differentiating cells in favor of neural crest specification (PubMed:26399832). Involved in ubiquitination of cyclin E and of cyclin D1 (in vitro) thus involved in regulation of G1/S transition. Involved in the ubiquitination of KEAP1, ENC1 and KLHL41 (PubMed:15983046). In concert with ATF2 and RBX1, promotes degradation of KAT5 thereby attenuating its ability to acetylate and activate ATM. The BCR(KCTD17) E3 ubiquitin ligase complex mediates ubiquitination and degradation of TCHP, a down-regulator of cilium assembly, thereby inducing ciliogenesis (PubMed:25270598). The BCR(KLHL24) E3 ubiquitin ligase complex mediates ubiquitination of KRT14, controls KRT14 levels during keratinocytes differentiation, and is essential for skin integrity (PubMed:27798626). The BCR(KLHL18) E3 ubiquitin ligase complex mediates the ubiquitination of AURKA leading to its activation at the centrosome which is required for initiating mitotic entry (PubMed:23213400). The BCR(KEAP1) E3 ubiquitin ligase complex acts as a key sensor of oxidative and electrophilic stress by mediating ubiquitination and degradation of NFE2L2/NRF2, a transcription factor regulating expression of many cytoprotective genes (PubMed:15601839, PubMed:16006525). As part of the CUL3(KBTBD6/7) E3 ubiquitin ligase complex functions mediates 'Lys-48' ubiquitination and proteasomal degradation of TIAM1 (PubMed:25684205). By controlling the ubiquitination of that RAC1 guanine exchange factors (GEF), regulates RAC1 signal transduction and downstream biological processes including the organization of the cytoskeleton, cell migration and cell proliferation (PubMed:25684205). The BCR(KBTBD4) E3 ubiquitin ligase complex targets CoREST corepressor complex components RCOR1, KDM1A/LSD1 and HDAC2 for proteasomal degradation with RCOR1 likely to be the primary target while degradation of KDM1A and HDAC2 is likely due to their association with RCOR1 (PubMed:33417871). It also targets RCOR3, MIER2 and MIER3 for proteasomal degradation as well as associated proteins ZNF217 and RREB1 with degradation being dependent on the presence of an ELM2 domain in the target proteins (PubMed:36997086). The BCR(ARMC5) complex mediates premature transcription termination of transcripts that are unfavorably configured for transcriptional elongation by mediating ubiquitination of Pol II subunit POLR2A (PubMed:35687106, PubMed:38225631, PubMed:39504960, PubMed:39667934). Required for 'Lys-63'-linked ubiquitination of large ribosomal subunit protein MRPL12 (PubMed:37526061). Protects against human enterovirus D68 infection by mediating the ubiquitination and subsequent degradation of viral protein VP1 (PubMed:40396757).
  Evidence for the pathway: experimental (PMID:27664236, PMID:35687106, PMID:38225631, PMID:39504960, PMID:39667934)
Member: Cullin-4A, gene CUL4A, UniProt Q13619
  Function: Core component of multiple cullin-RING-based E3 ubiquitin-protein ligase complexes which mediate the ubiquitination of target proteins (PubMed:14578910, PubMed:14739464, PubMed:15448697, PubMed:15548678, PubMed:15811626, PubMed:16678110, PubMed:17041588, PubMed:24209620, PubMed:30166453, PubMed:33854232, PubMed:33854239). As a scaffold protein may contribute to catalysis through positioning of the substrate and the ubiquitin-conjugating enzyme (PubMed:14578910, PubMed:14739464, PubMed:15448697, PubMed:15548678, PubMed:15811626, PubMed:16678110, PubMed:17041588, PubMed:24209620). The E3 ubiquitin-protein ligase activity of the complex is dependent on the neddylation of the cullin subunit and is inhibited by the association of the deneddylated cullin subunit with TIP120A/CAND1 (PubMed:14578910, PubMed:14739464, PubMed:15448697, PubMed:15548678, PubMed:15811626, PubMed:16678110, PubMed:17041588, PubMed:24209620). The functional specificity of the E3 ubiquitin-protein ligase complex depends on the variable substrate recognition component (PubMed:14578910, PubMed:14739464, PubMed:15448697, PubMed:15548678, PubMed:15811626, PubMed:16678110, PubMed:17041588, PubMed:24209620). DCX(DET1-COP1) directs ubiquitination of JUN (PubMed:14739464). DCX(DDB2) directs ubiquitination of XPC (PubMed:15811626). DCX(DDB2) ubiquitinates histones H3-H4 and is required for efficient histone deposition during replication-coupled (H3.1) and replication-independent (H3.3) nucleosome assembly, probably by facilitating the transfer of H3 from ASF1A/ASF1B to other chaperones involved in histone deposition (PubMed:16678110, PubMed:17041588, PubMed:24209620). DCX(DTL) plays a role in PCNA-dependent polyubiquitination of CDT1 and MDM2-dependent ubiquitination of p53/TP53 in response to radiation-induced DNA damage and during DNA replication (PubMed:14578910, PubMed:15448697, PubMed:15548678). DCX(DTL) directs autoubiquitination of DTL (PubMed:23478445). In association with DDB1 and SKP2 probably is involved in ubiquitination of CDKN1B/p27kip (PubMed:16537899). Is involved in ubiquitination of HOXA9 (PubMed:14609952). The DDB1-CUL4A-DTL E3 ligase complex regulates the circadian clock function by mediating the ubiquitination and degradation of CRY1 (PubMed:26431207). The DCX(ERCC8) complex (also named CSA complex) plays a role in transcription-coupled repair (TCR) (PubMed:12732143, PubMed:32355176, PubMed:38316879). A number of DCX complexes (containing either TRPC4AP or DCAF12 as substrate-recognition component) are part of the DesCEND (destruction via C-end degrons) pathway, which recognizes a C-degron located at the extreme C terminus of target proteins, leading to their ubiquitination and degradation (PubMed:29779948). The DCX(AMBRA1) complex is a master regulator of the transition from G1 to S cell phase by mediating ubiquitination of phosphorylated cyclin-D (CCND1, CCND2 and CCND3) (PubMed:33854232, PubMed:33854239). The DCX(AMBRA1) complex also acts as a regulator of Cul5-RING (CRL5) E3 ubiquitin-protein ligase complexes by mediating ubiquitination and degradation of Elongin-C (ELOC) component of CRL5 complexes (PubMed:30166453). With CUL4B, contributes to ribosome biogenesis (PubMed:26711351).
  Evidence for the pathway: experimental (PMID:14609952, PMID:15448697, PMID:15548678, PMID:16537899, PMID:23478445, PMID:24209620, PMID:29779948, PMID:30166453, PMID:33854232, PMID:33854239, PMID:38316879)
Member: Cullin-4B, gene CUL4B, UniProt Q13620
  Location: Cytoplasm. Nucleus
  Function: Core component of multiple cullin-RING-based E3 ubiquitin-protein ligase complexes which mediate the ubiquitination and subsequent proteasomal degradation of target proteins (PubMed:14578910, PubMed:16322693, PubMed:16678110, PubMed:18593899, PubMed:22118460, PubMed:29779948, PubMed:30166453, PubMed:33854232, PubMed:33854239, PubMed:25970626). The functional specificity of the E3 ubiquitin-protein ligase complex depends on the variable substrate recognition subunit (PubMed:14578910, PubMed:16678110, PubMed:18593899, PubMed:22118460, PubMed:29779948). CUL4B may act within the complex as a scaffold protein, contributing to catalysis through positioning of the substrate and the ubiquitin-conjugating enzyme (PubMed:14578910, PubMed:16678110, PubMed:18593899, PubMed:22118460). Plays a role as part of the E3 ubiquitin-protein ligase complex in polyubiquitination of CDT1, histone H2A, histone H3 and histone H4 in response to radiation-induced DNA damage (PubMed:14578910, PubMed:16678110, PubMed:18593899). Targeted to UV damaged chromatin by DDB2 and may be important for DNA repair and DNA replication (PubMed:16678110). A number of DCX complexes (containing either TRPC4AP or DCAF12 as substrate-recognition component) are part of the DesCEND (destruction via C-end degrons) pathway, which recognizes a C-degron located at the extreme C terminus of target proteins, leading to their ubiquitination and degradation (PubMed:29779948). The DCX(AMBRA1) complex is a master regulator of the transition from G1 to S cell phase by mediating ubiquitination of phosphorylated cyclin-D (CCND1, CCND2 and CCND3) (PubMed:33854232, PubMed:33854239). The DCX(AMBRA1) complex also acts as a regulator of Cul5-RING (CRL5) E3 ubiquitin-protein ligase complexes by mediating ubiquitination and degradation of Elongin-C (ELOC) component of CRL5 complexes (PubMed:30166453). Required for ubiquitination of cyclin E (CCNE1 or CCNE2), and consequently, normal G1 cell cycle progression (PubMed:16322693, PubMed:19801544). Regulates the mammalian target-of-rapamycin (mTOR) pathway involved in control of cell growth, size and metabolism (PubMed:18235224). Specific CUL4B regulation of the mTORC1-mediated pathway is dependent upon 26S proteasome function and requires interaction between CUL4B and MLST8 (PubMed:18235224). With CUL4A, contributes to ribosome biogenesis (PubMed:26711351).
  Evidence for the pathway: experimental (PMID:10230407, PMID:16678110, PMID:18593899, PMID:29779948, PMID:30166453, PMID:33854232, PMID:33854239)
Member: Cullin-5, gene CUL5, UniProt Q93034
  Location: Nucleus
  Function: Core component of multiple cullin-5-RING E3 ubiquitin-protein ligase complexes (ECS complexes, also named CRL5 complexes), which mediate the ubiquitination and subsequent proteasomal degradation of target proteins (PubMed:11384984, PubMed:15601820, PubMed:21199876, PubMed:21980433, PubMed:23897481, PubMed:25505247, PubMed:27910872, PubMed:32200094, PubMed:33268465, PubMed:35512830, PubMed:38418882, PubMed:40963025, PubMed:38937432). Acts a scaffold protein that contributes to catalysis through positioning of the substrate and the ubiquitin-conjugating enzyme (PubMed:11384984, PubMed:15601820, PubMed:33268465). The functional specificity of the E3 ubiquitin-protein ligase complex depends on the variable SOCS box-containing substrate recognition component (PubMed:11384984, PubMed:15601820, PubMed:33268465). Acts as a key regulator of neuron positioning during cortex development: component of various SOCS-containing ECS complexes, such as the ECS(SOCS7) complex, that regulate reelin signaling by mediating ubiquitination and degradation of DAB1 (By similarity). ECS(SOCS1) seems to direct ubiquitination of JAK2 (PubMed:11384984). The ECS(SOCS2) complex mediates the ubiquitination and subsequent proteasomal degradation of phosphorylated EPOR and GHR (PubMed:21980433, PubMed:25505247). The ECS(SPSB3) complex catalyzes ubiquitination of nuclear CGAS (PubMed:38418882). ECS(KLHDC1) complex is part of the DesCEND (destruction via C-end degrons) pathway and mediates ubiquitination and degradation of truncated SELENOS selenoprotein produced by failed UGA/Sec decoding, which ends with a glycine (PubMed:32200094). The ECS(ASB9) complex mediates ubiquitination and degradation of CKB (PubMed:33268465). As part of some ECS complex, promotes 'Lys-11'-linked ubiquitination and degradation of BTRC (PubMed:27910872). As part of a multisubunit ECS complex, polyubiquitinates monoubiquitinated POLR2A (PubMed:19920177). As part of the ECS(RAB40C) complex, mediates ANKRD28 ubiquitination and degradation, thereby inhibiting protein phosphatase 6 (PP6) complex activity and focal adhesion assembly during cell migration (PubMed:35512830). As part of the ECS(RAB40A) complex, mediates RHOU 'Lys-48'-linked ubiquitination and degradation, thus inhibiting focal adhesion disassembly during cell migration (PubMed:26598620). As part of the ECS(RAB40B) complex, mediates LIMA1/EPLIN and RAP2 ubiquitination, thereby regulating actin cytoskeleton dynamics and stress fiber formation during cell migration (PubMed:33999101, PubMed:35293963). The ECS(ASB7) complex acts a negative regulator of H3K9me3 histone mark by mediating ubiquitination and degradation of SUV39H1 (PubMed:40440427). As part of the ECS(LRRC58) complex, mediates CDO1 ubiquitination and degradation, regulating cysteine catabolism (PubMed:40963025). May form a cell surface vasopressin receptor (PubMed:9037604).
  Function: (Microbial infection) Following infection by HIV-1 virus, CUL5 associates with HIV-1 Vif proteins and forms a cullin-5-RING E3 ubiquitin-protein ligase complex (ECS complex) that catalyzes ubiquitination and degradation of APOBEC3F and APOBEC3G (PubMed:16636053, PubMed:22190037). The complex can also ubiquitinate APOBEC3H to some extent (PubMed:37640699).
  Function: (Microbial infection) Seems to be involved in proteasomal degradation of p53/TP53 stimulated by adenovirus E1B-55 kDa protein.
  Evidence for the pathway: experimental (PMID:11384984, PMID:15601820, PMID:21980433, PMID:25505247, PMID:27910872, PMID:32200094, PMID:33268465, PMID:38418882, PMID:40440427, PMID:40963025)
Member: Cullin-7, gene CUL7, UniProt Q14999
  Location: Cytoplasm. Cytoplasm, cytoskeleton, microtubule organizing center, centrosome. Cytoplasm, perinuclear region. Golgi apparatus
  Function: Core component of the 3M and Cul7-RING(FBXW8) complexes, which mediate the ubiquitination and subsequent proteasomal degradation of target proteins (PubMed:12481031, PubMed:12904573, PubMed:21572988, PubMed:21737058, PubMed:24793695, PubMed:35982156). Core component of the 3M complex, a complex required to regulate microtubule dynamics and genome integrity (PubMed:21572988, PubMed:21737058, PubMed:24793695). It is unclear how the 3M complex regulates microtubules, it could act by controlling the level of a microtubule stabilizer (PubMed:24793695). The Cul7-RING(FBXW8) complex alone lacks ubiquitination activity and does not promote polyubiquitination and proteasomal degradation of p53/TP53 (PubMed:16547496, PubMed:17332328, PubMed:35982156). However it mediates recruitment of p53/TP53 for ubiquitination by neddylated CUL1-RBX1 (PubMed:35982156). Interaction with CUL9 is required to inhibit CUL9 activity and ubiquitination of BIRC5 (PubMed:24793696). The Cul7-RING(FBXW8) complex also mediates ubiquitination and consequent degradation of target proteins such as GORASP1, IRS1 and MAP4K1/HPK1 (PubMed:21572988, PubMed:24362026). Ubiquitination of GORASP1 regulates Golgi morphogenesis and dendrite patterning in brain (PubMed:21572988). Mediates ubiquitination and degradation of IRS1 in a mTOR-dependent manner: the Cul7-RING(FBXW8) complex recognizes and binds IRS1 previously phosphorylated by S6 kinase (RPS6KB1 or RPS6KB2) (PubMed:18498745). The Cul7-RING(FBXW8) complex also mediates ubiquitination of MAP4K1/HPK1: recognizes and binds autophosphorylated MAP4K1/HPK1, leading to its degradation, thereby affecting cell proliferation and differentiation (PubMed:24362026). Acts as a regulator in trophoblast cell epithelial-mesenchymal transition and placental development (PubMed:20139075). While the Cul7-RING(FBXW8) and the 3M complexes are associated and involved in common processes, CUL7 and the Cul7-RING(FBXW8) complex may have additional functions. Probably plays a role in the degradation of proteins involved in endothelial proliferation and/or differentiation.
Member: Cullin-9, gene CUL9, UniProt Q8IWT3
  Location: Cytoplasm
  Function: Core component of a Cul9-RING ubiquitin-protein ligase complex composed of CUL9 and RBX1 (PubMed:38605244). The CUL9-RBX1 complex mediates ubiquitination and subsequent degradation of BIRC5 and is required to maintain microtubule dynamics and genome integrity. Acts downstream of the 3M complex, which inhibits the ubiquitination of BIRC5 (PubMed:24793696). The CUL9-RBX1 complex also mediates mono-ubiquitination of p53/TP53 (PubMed:38605244). Acts as a cytoplasmic anchor protein in p53/TP53-associated protein complex. Regulates the subcellular localization of p53/TP53 and its subsequent function (PubMed:12526791, PubMed:17332328). Ubiquitinates apurinic/apyrimidinic endodeoxyribonuclease APEX2 (PubMed:38605244). Ubiquitination by the CUL9-RBX1 complex is predominantly mediated by E2 ubiquitin-conjugating enzymes UBE2L3 and UBE2D2 (PubMed:38605244).
  Evidence for the pathway: by sequence model
Member: DDB1- and CUL4-associated factor 1, gene DCAF1, UniProt Q9Y4B6, EC 2.7.11.1
  L-seryl-[protein] + ATP = O-phospho-L-seryl-[protein] + ADP + H(+) [RHEA:17989] PMID:24140421
  L-threonyl-[protein] + ATP = O-phospho-L-threonyl-[protein] + ADP + H(+) [RHEA:46608] PMID:24140421
  Location: Cytoplasm. Nucleus. Cytoplasm, cytoskeleton, microtubule organizing center, centrosome
Member: DDB1- and CUL4-associated factor 10, gene DCAF10, UniProt Q5QP82
  Function: May function as a substrate receptor for CUL4-DDB1 E3 ubiquitin-protein ligase complex.
Member: DDB1- and CUL4-associated factor 11, gene DCAF11, UniProt Q8TEB1
  Function: May function as a substrate receptor for CUL4-DDB1 E3 ubiquitin-protein ligase complex.
Member: DDB1- and CUL4-associated factor 12, gene DCAF12, UniProt Q5T6F0
  Location: Cytoplasm. Cytoplasm, cytoskeleton, microtubule organizing center, centrosome. Nucleus
  Function: Substrate-recognition component of a DCX (DDB1-CUL4-X-box) E3 ubiquitin-protein ligase complex of the DesCEND (destruction via C-end degrons) pathway, which recognizes a C-degron located at the extreme C terminus of target proteins, leading to their ubiquitination and degradation (PubMed:16949367, PubMed:16964240, PubMed:29779948). The C-degron recognized by the DesCEND pathway is usually a motif of less than ten residues and can be present in full-length proteins, truncated proteins or proteolytically cleaved forms (PubMed:29779948). The DCX(DCAF12) complex specifically recognizes proteins with a diglutamate (Glu-Glu) at the C-terminus, such as MAGEA3, MAGEA6 and CCT5, leading to their ubiquitination and degradation (PubMed:29779948, PubMed:31267705). Ubiquitination of MAGEA3, MAGEA6 by DCX(DCAF12) complex is required for starvation-induced autophagy (PubMed:31267705). Also directly recognizes the C-terminal glutamate-leucine (Glu-Leu) degron as an alternative degron in proteins such as MOV10, leading to their ubiquitination and degradation. Controls the protein level of MOV10 during spermatogenesis and in T cells, especially after their activation (PubMed:34065512).
  Evidence for the pathway: experimental (PMID:29779948, PMID:31267705)
Member: DDB1- and CUL4-associated factor 13, gene DCAF13, UniProt Q9NV06
  Location: Nucleus, nucleolus
  Function: Part of the small subunit (SSU) processome, first precursor of the small eukaryotic ribosomal subunit. During the assembly of the SSU processome in the nucleolus, many ribosome biogenesis factors, an RNA chaperone and ribosomal proteins associate with the nascent pre-rRNA and work in concert to generate RNA folding, modifications, rearrangements and cleavage as well as targeted degradation of pre-ribosomal RNA by the RNA exosome (PubMed:34516797). Participates in the 18S rRNA processing in growing oocytes, being essential for oocyte nonsurrounded nucleolus (NSN) to surrounded nucleolus (SN) transition (PubMed:30283081).
  Function: Substrate-recognition component of a DCX (DDB1-CUL4-X-box) E3 ubiquitin-protein ligase complex that plays a key role in embryo preimplantation and is required for normal meiotic cycle progression in oocytes (PubMed:16949367, PubMed:30111536, PubMed:31492966). Acts as a maternal factor that regulates oocyte and zygotic chromatin tightness during maternal to zygotic transition (By similarity). Also involved in the transformation of the endometrium into the decidua, known as decidualization, providing a solid foundation for implantation of blastocysts (PubMed:35932979). Recognizes the histone methyltransferases SUV39H1 and SUV39H2 and directs them to polyubiquitination and proteasomal degradation, which facilitates the H3K9me3 removal and early zygotic gene expression, essential steps for progressive genome reprogramming and the establishment of pluripotency during preimplantation embryonic development (PubMed:30111536). Supports the spindle assembly and chromosome condensation during oocyte meiotic division by targeting the polyubiquitination and degradation of PTEN, a lipid phosphatase that inhibits PI3K pathway as well as oocyte growth and maturation (PubMed:31492966). Targets PMP22 for polyubiquitination and proteasomal degradation (By similarity).
Member: DDB1- and CUL4-associated factor 15, gene DCAF15, UniProt Q66K64
  Regulation: Aryl sulfonamide anticancer drugs change the substrate specificity of DCAF15 by acting as a molecular glue that promotes binding between DCAF15 and weak affinity interactors, such as RBM39.
  Function: Substrate-recognition component of the DCX(DCAF15) complex, a cullin-4-RING E3 ubiquitin-protein ligase complex that mediates ubiquitination and degradation of target proteins (PubMed:16949367, PubMed:31452512). The DCX(DCAF15) complex acts as a regulator of the natural killer (NK) cells effector functions, possibly by mediating ubiquitination and degradation of cohesin subunits SMC1A and SMC3 (PubMed:31452512). May play a role in the activation of antigen-presenting cells (APC) and their interaction with NK cells (PubMed:31452512).
  Function: Binding of aryl sulfonamide anticancer drugs, such as indisulam (E7070) or E7820, change the substrate specificity of the DCX(DCAF15) complex, leading to promote ubiquitination and degradation of splicing factor RBM39 (PubMed:28302793, PubMed:28437394, PubMed:31452512, PubMed:31693891). RBM39 degradation results in splicing defects and death in cancer cell lines (PubMed:28302793, PubMed:28437394, PubMed:31693891). Aryl sulfonamide anticancer drugs change the substrate specificity of DCAF15 by acting as a molecular glue that promotes binding between DCAF15 and weak affinity interactor RBM39 (PubMed:31686031, PubMed:31819272). Aryl sulfonamide anticancer drugs also promote ubiquitination and degradation of RBM23 and PRPF39 (PubMed:31626998, PubMed:31686031, PubMed:31693891).
  Evidence for the pathway: experimental (PMID:28302793, PMID:28437394, PMID:31452512, PMID:31693891)
Member: DDB1- and CUL4-associated factor 16, gene DCAF16, UniProt Q9NXF7
  Location: Nucleus
  Function: Functions as a substrate recognition component for CUL4-DDB1 E3 ubiquitin-protein ligase complex, which mediates ubiquitination and proteasome-dependent degradation of nuclear proteins.
Member: DDB1- and CUL4-associated factor 17, gene DCAF17, UniProt Q5H9S7
  Location: Membrane; Multi-pass membrane protein. Nucleus, nucleolus
  Function: May function as a substrate receptor for CUL4-DDB1 E3 ubiquitin-protein ligase complex.
Member: DDB1- and CUL4-associated factor 4, gene DCAF4, UniProt Q8WV16
  Function: May function as a substrate receptor for CUL4-DDB1 E3 ubiquitin-protein ligase complex.
Member: DDB1- and CUL4-associated factor 5, gene DCAF5, UniProt Q96JK2
  Function: Is a substrate receptor for the CUL4-DDB1 E3 ubiquitin-protein ligase complex (CRL4) (PubMed:29691401, PubMed:30442713). The complex CRL4-DCAF5 is involved in the ubiquitination of a set of methylated non-histone proteins, including SOX2, DNMT1 and E2F1 (PubMed:29691401, PubMed:30442713).
Member: DDB1- and CUL4-associated factor 6, gene DCAF6, UniProt Q58WW2
  Location: Nucleus
  Function: Ligand-dependent coactivator of nuclear receptors. Enhance transcriptional activity of the nuclear receptors NR3C1 and AR. May function as a substrate receptor for CUL4-DDB1 E3 ubiquitin-protein ligase complex.
Member: DDB1- and CUL4-associated factor 7, gene DCAF7, UniProt P61962
  Location: Cytoplasm. Nucleus
  Function: Involved in craniofacial development. Acts upstream of the EDN1 pathway and is required for formation of the upper jaw equivalent, the palatoquadrate. The activity required for EDN1 pathway function differs between the first and second arches (By similarity). Associates with DIAPH1 and controls GLI1 transcriptional activity. Could be involved in normal and disease skin development. May function as a substrate receptor for CUL4-DDB1 E3 ubiquitin-protein ligase complex.
Member: DDB1- and CUL4-associated factor 8, gene DCAF8, UniProt Q5TAQ9
  Location: Nucleus. Cytoplasm
  Function: May function as a substrate receptor for CUL4-DDB1 E3 ubiquitin-protein ligase complex.
Member: E3 ubiquitin-protein ligase DCST1, gene DCST1, UniProt Q5T197, EC 2.3.2.27
  S-ubiquitinyl-[E2 ubiquitin-conjugating enzyme]-L-cysteine + [acceptor protein]-L-lysine = [E2 ubiquitin-conjugating enzyme]-L-cysteine + N(6)-ubiquitinyl-[acceptor protein]-L-lysine. PMID:27782195
  Location: Cell membrane; Multi-pass membrane protein. Cytoplasmic vesicle, secretory vesicle, acrosome membrane; Multi-pass membrane protein
  Function: E3 ubiquitin-protein ligase which mediates 'Lys-48'-linked ubiquitination of STAT2 and induces its proteasomal degradation thereby negatively regulating type-I-interferon signaling. Essential sperm cell-surface protein required for sperm-egg fusion and fertilization (By similarity).
  Evidence for the pathway: experimental (PMID:27782195)
Member: DET1- and DDB1-associated protein 1, gene DDA1, UniProt Q9BW61
  Function: Functions as a component of numerous distinct DCX (DDB1-CUL4-X-box) E3 ubiquitin-protein ligase complexes which mediate the ubiquitination and subsequent proteasomal degradation of target proteins (PubMed:17452440, PubMed:28302793, PubMed:28437394, PubMed:31686031, PubMed:31819272). In the DCX complexes, acts as a scaffolding subunit required to stabilize the complex (PubMed:31686031, PubMed:31819272).
  Evidence for the pathway: experimental (PMID:17452440, PMID:28302793)
Member: DNA damage-binding protein 1, gene DDB1, UniProt Q16531
  Location: Cytoplasm. Nucleus
  Function: Involved in DNA repair and protein ubiquitination, as part of the UV-DDB complex and DCX (DDB1-CUL4-X-box) complexes, respectively (PubMed:14739464, PubMed:15448697, PubMed:16260596, PubMed:16407242, PubMed:16407252, PubMed:16482215, PubMed:16940174, PubMed:17079684, PubMed:25970626). Core component of the UV-DDB complex (UV-damaged DNA-binding protein complex), a complex that recognizes UV-induced DNA damage and recruits proteins of the nucleotide excision repair pathway (the NER pathway) to initiate DNA repair (PubMed:15448697, PubMed:16260596, PubMed:16407242, PubMed:16940174). The UV-DDB complex preferentially binds to cyclobutane pyrimidine dimers (CPD), 6-4 photoproducts (6-4 PP), apurinic sites and short mismatches (PubMed:15448697, PubMed:16260596, PubMed:16407242, PubMed:16940174). Component of numerous distinct DCX (DDB1-CUL4-X-box) E3 ubiquitin-protein ligase complexes which mediate the ubiquitination and subsequent proteasomal degradation of target proteins (PubMed:14739464, PubMed:16407252, PubMed:16482215, PubMed:17079684, PubMed:18332868, PubMed:18381890, PubMed:19966799, PubMed:22118460, PubMed:25043012, PubMed:25108355, PubMed:28886238, PubMed:41565821). The functional specificity of the DCX E3 ubiquitin-protein ligase complex is determined by the variable substrate recognition component recruited by DDB1 (PubMed:14739464, PubMed:16407252, PubMed:16482215, PubMed:17079684, PubMed:18332868, PubMed:18381890, PubMed:19966799, PubMed:22118460, PubMed:25043012, PubMed:25108355). DCX(DDB2) (also known as DDB1-CUL4-ROC1, CUL4-DDB-ROC1 and CUL4-DDB-RBX1) may ubiquitinate histone H2A, histone H3 and histone H4 at sites of UV-induced DNA damage (PubMed:16473935, PubMed:16678110, PubMed:17041588, PubMed:18593899). The ubiquitination of histones may facilitate their removal from the nucleosome and promote subsequent DNA repair (PubMed:16473935, PubMed:16678110, PubMed:17041588, PubMed:18593899). DCX(DDB2) also ubiquitinates XPC, which may enhance DNA-binding by XPC and promote NER (PubMed:15882621). DCX(DTL) plays a role in PCNA-dependent polyubiquitination of CDT1 and MDM2-dependent ubiquitination of TP53 in response to radiation-induced DNA damage and during DNA replication (PubMed:17041588). DCX(ERCC8) (the CSA complex) plays a role in transcription-coupled repair (TCR) (PubMed:12732143, PubMed:32355176, PubMed:38316879). The DDB1-CUL4A-DTL E3 ligase complex regulates the circadian clock function by mediating the ubiquitination and degradation of CRY1 (PubMed:26431207). DDB1-mediated CRY1 degradation promotes FOXO1 protein stability and FOXO1-mediated gluconeogenesis in the liver (By similarity). By acting on TET dioxygenases, essential for oocyte maintenance at the primordial follicle stage, hence essential for female fertility (By similarity). Maternal factor required for proper zygotic genome activation and genome reprogramming (By similarity).
  Evidence for the pathway: experimental (PMID:25043012, PMID:25108355, PMID:41565821)
Member: DNA damage-binding protein 2, gene DDB2, UniProt Q92466
  Location: Nucleus. Chromosome
  Function: Protein, which is both involved in DNA repair and protein ubiquitination, as part of the UV-DDB complex and DCX (DDB1-CUL4-X-box) complexes, respectively (PubMed:10882109, PubMed:11278856, PubMed:11705987, PubMed:12732143, PubMed:15882621, PubMed:16473935, PubMed:18593899, PubMed:32789493, PubMed:9892649). Core component of the UV-DDB complex (UV-damaged DNA-binding protein complex), a complex that recognizes UV-induced DNA damage and recruit proteins of the nucleotide excision repair pathway (the NER pathway) to initiate DNA repair (PubMed:10882109, PubMed:11278856, PubMed:11705987, PubMed:12944386, PubMed:14751237, PubMed:16260596, PubMed:32789493). The UV-DDB complex preferentially binds to cyclobutane pyrimidine dimers (CPD), 6-4 photoproducts (6-4 PP), apurinic sites and short mismatches (PubMed:10882109, PubMed:11278856, PubMed:11705987, PubMed:12944386, PubMed:16260596). Also functions as the substrate recognition module for the DCX (DDB2-CUL4-X-box) E3 ubiquitin-protein ligase complex DDB2-CUL4-ROC1 (also known as CUL4-DDB-ROC1 and CUL4-DDB-RBX1) (PubMed:12732143, PubMed:15882621, PubMed:16473935, PubMed:18593899, PubMed:26572825). The DDB2-CUL4-ROC1 complex may ubiquitinate histone H2A, histone H3 and histone H4 at sites of UV-induced DNA damage (PubMed:16473935, PubMed:16678110). The ubiquitination of histones may facilitate their removal from the nucleosome and promote subsequent DNA repair (PubMed:16473935, PubMed:16678110). The DDB2-CUL4-ROC1 complex also ubiquitinates XPC, which may enhance DNA-binding by XPC and promote NER (PubMed:15882621). The DDB2-CUL4-ROC1 complex also ubiquitinates KAT7/HBO1 in response to DNA damage, leading to its degradation: recognizes KAT7/HBO1 following phosphorylation by ATR (PubMed:26572825).
  Function: [Isoform D1]: Inhibits UV-damaged DNA repair.
  Function: [Isoform D2]: Inhibits UV-damaged DNA repair.
Member: Denticleless protein homolog, gene DTL, UniProt Q9NZJ0
  Location: Nucleus. Nucleus membrane; Peripheral membrane protein; Nucleoplasmic side. Cytoplasm, cytoskeleton, microtubule organizing center, centrosome. Chromosome
  Function: Substrate-specific adapter of a DCX (DDB1-CUL4-X-box) E3 ubiquitin-protein ligase complex required for cell cycle control, DNA damage response and translesion DNA synthesis. The DCX(DTL) complex, also named CRL4(CDT2) complex, mediates the polyubiquitination and subsequent degradation of CDT1, CDKN1A/p21(CIP1), FBH1, KMT5A and SDE2 (PubMed:16861906, PubMed:16949367, PubMed:16964240, PubMed:17085480, PubMed:18703516, PubMed:18794347, PubMed:18794348, PubMed:19332548, PubMed:20129063, PubMed:23478441, PubMed:23478445, PubMed:23677613, PubMed:27906959). CDT1 degradation in response to DNA damage is necessary to ensure proper cell cycle regulation of DNA replication (PubMed:16861906, PubMed:16949367, PubMed:17085480). CDKN1A/p21(CIP1) degradation during S phase or following UV irradiation is essential to control replication licensing (PubMed:18794348, PubMed:19332548). KMT5A degradation is also important for a proper regulation of mechanisms such as TGF-beta signaling, cell cycle progression, DNA repair and cell migration (PubMed:23478445). Most substrates require their interaction with PCNA for their polyubiquitination: substrates interact with PCNA via their PIP-box, and those containing the 'K+4' motif in the PIP box, recruit the DCX(DTL) complex, leading to their degradation. In undamaged proliferating cells, the DCX(DTL) complex also promotes the 'Lys-164' monoubiquitination of PCNA, thereby being involved in PCNA-dependent translesion DNA synthesis (PubMed:20129063, PubMed:23478441, PubMed:23478445, PubMed:23677613). The DDB1-CUL4A-DTL E3 ligase complex regulates the circadian clock function by mediating the ubiquitination and degradation of CRY1 (PubMed:26431207).

Pathway: protein ubiquitination (protein modification) in Homo sapiens (Human). (part 3 of 13)
